EC 2.4.1.2: dextrin dextranase

Reaction catalysed:
- [(1->6)-alpha-D-glucosyl](n+1) + [(1->4)-alpha-D-glucosyl](n) = [(1->6)-alpha-D-glucosyl](n) + [(1->4)-alpha-D-glucosyl](n+1)
Other names: dextrin 6-glucosyltransferase
Class: Transferases (EC 2.-.-.-) > Glycosyltransferases (EC 2.4.-.-) > Hexosyltransferases (EC 2.4.1.-)
Rhea reactions: [(1->6)-alpha-D-glucosyl](n+1) + [(1->4)-alpha-D-glucosyl](n) = [(1->6)-alpha-D-glucosyl](n) + [(1->4)-alpha-D-glucosyl](n+1) (RHEA:14625)
